Organism: Homo sapiens

Regulation collected from pathway and interaction resources:
1. BIRC6+RPS27A complex activates [this gene product] [SIGNOR; PMID 34199813]
2. BIRC6+UBA52 complex activates [this gene product] [SIGNOR; PMID 34199813]
3. BIRC6+UBB complex activates [this gene product] [SIGNOR; PMID 34199813]
4. BIRC6+UBC complex activates [this gene product] [SIGNOR; PMID 34199813]
5. HSP90AA1 (Heat shock protein HSP 90-alpha) activates [this gene product] [SIGNOR; PMID 31952268]
6. HSP90AB1 (Heat shock protein HSP 90-beta) activates [this gene product] [SIGNOR; PMID 31952268]
7. RPS27A+UBE2A complex activates [this gene product] [SIGNOR; PMID 34199813]
8. RPS27A+UBE2B complex activates [this gene product] [SIGNOR; PMID 34199813]
9. RPS27A+UBE2C complex activates [this gene product] [SIGNOR; PMID 34199813]
10. RPS27A+UBE2D1 complex activates [this gene product] [SIGNOR; PMID 34199813]
11. RPS27A+UBE2D2 complex activates [this gene product] [SIGNOR; PMID 34199813]
12. RPS27A+UBE2D3 complex activates [this gene product] [SIGNOR; PMID 34199813]
13. RPS27A+UBE2D4 complex activates [this gene product] [SIGNOR; PMID 34199813]
14. RPS27A+UBE2E1 complex activates [this gene product] [SIGNOR; PMID 34199813]
15. RPS27A+UBE2E2 complex activates [this gene product] [SIGNOR; PMID 34199813]
16. RPS27A+UBE2E3 complex activates [this gene product] [SIGNOR; PMID 34199813]
17. RPS27A+UBE2G1 complex activates [this gene product] [SIGNOR; PMID 34199813]
18. RPS27A+UBE2G2 complex activates [this gene product] [SIGNOR; PMID 34199813]
19. RPS27A+UBE2H complex activates [this gene product] [SIGNOR; PMID 34199813]
20. RPS27A+UBE2I complex activates [this gene product] [SIGNOR; PMID 34199813]
21. RPS27A+UBE2J1 complex activates [this gene product] [SIGNOR; PMID 34199813]
22. RPS27A+UBE2J2 complex activates [this gene product] [SIGNOR; PMID 34199813]
23. RPS27A+UBE2K complex activates [this gene product] [SIGNOR; PMID 34199813]
24. RPS27A+UBE2L3 complex activates [this gene product] [SIGNOR; PMID 34199813]
25. RPS27A+UBE2L5 complex activates [this gene product] [SIGNOR; PMID 34199813]
26. RPS27A+UBE2L6 complex activates [this gene product] [SIGNOR; PMID 34199813]
27. RPS27A+UBE2M complex activates [this gene product] [SIGNOR; PMID 34199813]
28. RPS27A+UBE2N complex activates [this gene product] [SIGNOR; PMID 34199813]
29. RPS27A+UBE2NL complex activates [this gene product] [SIGNOR; PMID 34199813]
30. RPS27A+UBE2Q1 complex activates [this gene product] [SIGNOR; PMID 34199813]
31. RPS27A+UBE2Q2 complex activates [this gene product] [SIGNOR; PMID 34199813]
32. RPS27A+UBE2R2 complex activates [this gene product] [SIGNOR; PMID 34199813]
33. RPS27A+UBE2S complex activates [this gene product] [SIGNOR; PMID 34199813]
34. RPS27A+UBE2T complex activates [this gene product] [SIGNOR; PMID 34199813]
35. RPS27A+UBE2U complex activates [this gene product] [SIGNOR; PMID 34199813]
36. RPS27A+UBE2V1 complex activates [this gene product] [SIGNOR; PMID 34199813]
37. RPS27A+UBE2V2 complex activates [this gene product] [SIGNOR; PMID 34199813]
38. RPS27A+UBE2W complex activates [this gene product] [SIGNOR; PMID 34199813]
39. RPS27A+UBE2Z complex activates [this gene product] [SIGNOR; PMID 34199813]
40. UBA52+UBE2A complex activates [this gene product] [SIGNOR; PMID 34199813]
41. UBA52+UBE2B complex activates [this gene product] [SIGNOR; PMID 34199813]
42. UBA52+UBE2C complex activates [this gene product] [SIGNOR; PMID 34199813]
43. UBA52+UBE2D1 complex activates [this gene product] [SIGNOR; PMID 34199813]
44. UBA52+UBE2D2 complex activates [this gene product] [SIGNOR; PMID 34199813]
45. UBA52+UBE2D3 complex activates [this gene product] [SIGNOR; PMID 34199813]
46. UBA52+UBE2D4 complex activates [this gene product] [SIGNOR; PMID 34199813]
47. UBA52+UBE2E1 complex activates [this gene product] [SIGNOR; PMID 34199813]
48. UBA52+UBE2E2 complex activates [this gene product] [SIGNOR; PMID 34199813]
49. UBA52+UBE2E3 complex activates [this gene product] [SIGNOR; PMID 34199813]
50. UBA52+UBE2G1 complex activates [this gene product] [SIGNOR; PMID 34199813]
51. UBA52+UBE2G2 complex activates [this gene product] [SIGNOR; PMID 34199813]
52. UBA52+UBE2H complex activates [this gene product] [SIGNOR; PMID 34199813]
53. UBA52+UBE2I complex activates [this gene product] [SIGNOR; PMID 34199813]
54. UBA52+UBE2J1 complex activates [this gene product] [SIGNOR; PMID 34199813]
55. UBA52+UBE2J2 complex activates [this gene product] [SIGNOR; PMID 34199813]
56. UBA52+UBE2K complex activates [this gene product] [SIGNOR; PMID 34199813]
57. UBA52+UBE2L3 complex activates [this gene product] [SIGNOR; PMID 34199813]
58. UBA52+UBE2L5 complex activates [this gene product] [SIGNOR; PMID 34199813]
59. UBA52+UBE2L6 complex activates [this gene product] [SIGNOR; PMID 34199813]
60. UBA52+UBE2M complex activates [this gene product] [SIGNOR; PMID 34199813]
61. UBA52+UBE2N complex activates [this gene product] [SIGNOR; PMID 34199813]
62. UBA52+UBE2NL complex activates [this gene product] [SIGNOR; PMID 34199813]
63. UBA52+UBE2Q1 complex activates [this gene product] [SIGNOR; PMID 34199813]
64. UBA52+UBE2Q2 complex activates [this gene product] [SIGNOR; PMID 34199813]
65. UBA52+UBE2R2 complex activates [this gene product] [SIGNOR; PMID 34199813]
66. UBA52+UBE2S complex activates [this gene product] [SIGNOR; PMID 34199813]
67. UBA52+UBE2T complex activates [this gene product] [SIGNOR; PMID 34199813]
68. UBA52+UBE2U complex activates [this gene product] [SIGNOR; PMID 34199813]
69. UBA52+UBE2V1 complex activates [this gene product] [SIGNOR; PMID 34199813]
70. UBA52+UBE2V2 complex activates [this gene product] [SIGNOR; PMID 34199813]
71. UBA52+UBE2W complex activates [this gene product] [SIGNOR; PMID 34199813]
72. UBA52+UBE2Z complex activates [this gene product] [SIGNOR; PMID 34199813]
73. UBB+UBE2A complex activates [this gene product] [SIGNOR; PMID 34199813]
74. UBB+UBE2B complex activates [this gene product] [SIGNOR; PMID 34199813]
75. UBB+UBE2C complex activates [this gene product] [SIGNOR; PMID 34199813]
76. UBB+UBE2D1 complex activates [this gene product] [SIGNOR; PMID 34199813]
77. UBB+UBE2D2 complex activates [this gene product] [SIGNOR; PMID 34199813]
78. UBB+UBE2D3 complex activates [this gene product] [SIGNOR; PMID 34199813]
79. UBB+UBE2D4 complex activates [this gene product] [SIGNOR; PMID 34199813]
80. UBB+UBE2E1 complex activates [this gene product] [SIGNOR; PMID 34199813]
81. UBB+UBE2E2 complex activates [this gene product] [SIGNOR; PMID 34199813]
82. UBB+UBE2E3 complex activates [this gene product] [SIGNOR; PMID 34199813]
83. UBB+UBE2G1 complex activates [this gene product] [SIGNOR; PMID 34199813]
84. UBB+UBE2G2 complex activates [this gene product] [SIGNOR; PMID 34199813]
85. UBB+UBE2H complex activates [this gene product] [SIGNOR; PMID 34199813]
86. UBB+UBE2I complex activates [this gene product] [SIGNOR; PMID 34199813]
87. UBB+UBE2J1 complex activates [this gene product] [SIGNOR; PMID 34199813]
88. UBB+UBE2J2 complex activates [this gene product] [SIGNOR; PMID 34199813]
89. UBB+UBE2K complex activates [this gene product] [SIGNOR; PMID 34199813]
90. UBB+UBE2L3 complex activates [this gene product] [SIGNOR; PMID 34199813]
91. UBB+UBE2L5 complex activates [this gene product] [SIGNOR; PMID 34199813]
92. UBB+UBE2L6 complex activates [this gene product] [SIGNOR; PMID 34199813]
93. UBB+UBE2M complex activates [this gene product] [SIGNOR; PMID 34199813]
94. UBB+UBE2N complex activates [this gene product] [SIGNOR; PMID 34199813]
95. UBB+UBE2NL complex activates [this gene product] [SIGNOR; PMID 34199813]
96. UBB+UBE2Q1 complex activates [this gene product] [SIGNOR; PMID 34199813]
97. UBB+UBE2Q2 complex activates [this gene product] [SIGNOR; PMID 34199813]
98. UBB+UBE2R2 complex activates [this gene product] [SIGNOR; PMID 34199813]
99. UBB+UBE2S complex activates [this gene product] [SIGNOR; PMID 34199813]
100. UBB+UBE2T complex activates [this gene product] [SIGNOR; PMID 34199813]
101. UBB+UBE2U complex activates [this gene product] [SIGNOR; PMID 34199813]
102. UBB+UBE2V1 complex activates [this gene product] [SIGNOR; PMID 34199813]
103. UBB+UBE2V2 complex activates [this gene product] [SIGNOR; PMID 34199813]
104. UBB+UBE2W complex activates [this gene product] [SIGNOR; PMID 34199813]
105. UBB+UBE2Z complex activates [this gene product] [SIGNOR; PMID 34199813]
106. UBC+UBE2A complex activates [this gene product] [SIGNOR; PMID 34199813]
107. UBC+UBE2B complex activates [this gene product] [SIGNOR; PMID 34199813]
108. UBC+UBE2C complex activates [this gene product] [SIGNOR; PMID 34199813]
109. UBC+UBE2D1 complex activates [this gene product] [SIGNOR; PMID 34199813]
110. UBC+UBE2D2 complex activates [this gene product] [SIGNOR; PMID 34199813]
111. UBC+UBE2D3 complex activates [this gene product] [SIGNOR; PMID 34199813]
112. UBC+UBE2D4 complex activates [this gene product] [SIGNOR; PMID 34199813]
113. UBC+UBE2E1 complex activates [this gene product] [SIGNOR; PMID 34199813]
114. UBC+UBE2E2 complex activates [this gene product] [SIGNOR; PMID 34199813]
115. UBC+UBE2E3 complex activates [this gene product] [SIGNOR; PMID 34199813]
116. UBC+UBE2G1 complex activates [this gene product] [SIGNOR; PMID 34199813]
117. UBC+UBE2G2 complex activates [this gene product] [SIGNOR; PMID 34199813]
118. UBC+UBE2H complex activates [this gene product] [SIGNOR; PMID 34199813]
119. UBC+UBE2I complex activates [this gene product] [SIGNOR; PMID 34199813]
120. UBC+UBE2J1 complex activates [this gene product] [SIGNOR; PMID 34199813]
121. UBC+UBE2J2 complex activates [this gene product] [SIGNOR; PMID 34199813]
122. UBC+UBE2K complex activates [this gene product] [SIGNOR; PMID 34199813]
123. UBC+UBE2L3 complex activates [this gene product] [SIGNOR; PMID 34199813]
124. UBC+UBE2L5 complex activates [this gene product] [SIGNOR; PMID 34199813]
125. UBC+UBE2L6 complex activates [this gene product] [SIGNOR; PMID 34199813]
126. UBC+UBE2M complex activates [this gene product] [SIGNOR; PMID 34199813]
127. UBC+UBE2N complex activates [this gene product] [SIGNOR; PMID 34199813]
128. UBC+UBE2NL complex activates [this gene product] [SIGNOR; PMID 34199813]
129. UBC+UBE2Q1 complex activates [this gene product] [SIGNOR; PMID 34199813]
130. UBC+UBE2Q2 complex activates [this gene product] [SIGNOR; PMID 34199813]
131. UBC+UBE2R2 complex activates [this gene product] [SIGNOR; PMID 34199813]
132. UBC+UBE2S complex activates [this gene product] [SIGNOR; PMID 34199813]
133. UBC+UBE2T complex activates [this gene product] [SIGNOR; PMID 34199813]
134. UBC+UBE2U complex activates [this gene product] [SIGNOR; PMID 34199813]
135. UBC+UBE2V1 complex activates [this gene product] [SIGNOR; PMID 34199813]
136. UBC+UBE2V2 complex activates [this gene product] [SIGNOR; PMID 34199813]
137. UBC+UBE2W complex activates [this gene product] [SIGNOR; PMID 34199813]
138. UBC+UBE2Z complex activates [this gene product] [SIGNOR; PMID 34199813]
139. hsa-miR-203a-3p targets the mRNA of [this gene product] [miRTarBase; PMID 23285092]

Intercellular roles and location: intracellular

Target: CBLL1
Identifier: Q75N03
Protein name: E3 ubiquitin-protein ligase Hakai